MNXR108107: N,N-dimethylaniline,NADPH:oxygen oxidoreductase (N-oxide-forming)

Reaction: H(+) + N,N-dimethylaniline + O2 + NADPH = N,N-dimethylaniline N-oxide + NADP(+) + H2O
Mass and charge balanced.
Compounds:
- H(+) (MNXM1; mnx:PROTON), H, charge 1, SMILES [H+]
- N,N-dimethylaniline (MNXM4047; chebi:16269), C8H11N, charge 0, SMILES CN(C)C1=CC=CC=C1
- O2 (MNXM735438; chebi:15379), O2, charge 0, SMILES O=O
- NADPH (MNXM738702; chebi:57783), C21H26N7O17P3, charge -4, SMILES NC(=O)C1=CN([C@@H]2O[C@H](COP(=O)([O-])OP(=O)([O-])OC[C@H]3O[C@@H](N4C=NC5=C4N=CN=C5N)[C@H](OP(=O)([O-])[O-])[C@@H]3O)[C@@H](O)[C@H]2O)C=CC1
- N,N-dimethylaniline N-oxide (MNXM2260; chebi:17735), C8H11NO, charge 0, SMILES C[N+](C)([O-])C1=CC=CC=C1
- NADP(+) (MNXM5; chebi:58349), C21H25N7O17P3, charge -3, SMILES NC(=O)C1=CC=C[N+]([C@@H]2O[C@H](COP(=O)([O-])OP(=O)([O-])OC[C@H]3O[C@@H](N4C=NC5=C4N=CN=C5N)[C@H](OP(=O)([O-])[O-])[C@@H]3O)[C@@H](O)[C@H]2O)=C1
- H2O (WATER; mnx:WATER), H2O, charge 0, SMILES [H]O[H]
EC numbers: 1.14.13.8 (flavin-containing monooxygenase)

The same reaction in each source database:
- KEGG R03344 (N,N-dimethylaniline,NADPH:oxygen oxidoreductase (N-oxide-forming)): N,N-Dimethylaniline + Oxygen + NADPH + H+ <=> N,N-Dimethylaniline N-oxide + NADP+ + H2O
- MetaCyc 1.14.13.8-RXN: N,N-dimethylaniline + dioxygen + NADPH + H+ => N,N-dimethylaniline-N-oxide + H2O + NADP+
- Rhea 24468: N,N-dimethylaniline + NADPH + O2 + H(+) = N,N-dimethylaniline N-oxide + NADP(+) + H2O
- ModelSEED rxn02398 (N,N-dimethylaniline,NADPH:oxygen oxidoreductase(N-oxide-forming); 1-methyl-4-phenyl-1,2,3,6-tetrahydropyridine:oxygen N-oxidoreductase; DMA oxidase; FAD-containing monooxygenase; FMO; FMO-I; FMO-II; FMO1; FMO2; FMO3; FMO4; FMO5; N,N-dimethylaniline monooxygenase; N,N-dimethylaniline,NADPH:oxygen oxidoreductase (N-oxide-forming); R03344; Ziegler's enzyme; dimethylaniline N-oxidase; dimethylaniline monooxygenase (N-oxide-forming); dimethylaniline oxidase; flavin mixed function oxidase; flavin monooxygenase; flavin-containing monooxygenase; methylphenyltetrahydropyridine N-monooxygenase; mixed-function amine oxidase): NADPH + O2 + H+ + N,N-Dimethylaniline = H2O + NADP + N,N-Dimethylaniline N-oxide
- ModelSEED rxn37883 (1.14.13.8-RXN.d; 1-methyl-4-phenyl-1,2,3,6-tetrahydropyridine:oxygen N-oxidoreductase; DMA oxidase; FAD-containing monooxygenase; FMO; FMO-I; FMO-II; FMO1; FMO2; FMO3; FMO4; FMO5; N,N-dimethylaniline monooxygenase; N,N-dimethylaniline,NADPH:oxygen oxidoreductase (N-oxide-forming); N,N-dimethylaniline,NADPH:oxygen oxidoreductase(N-oxide-forming); Ziegler's enzyme; dimethylaniline N-oxidase; dimethylaniline monooxygenase (N-oxide-forming); dimethylaniline oxidase; flavin mixed function oxidase; flavin monooxygenase; flavin-containing monooxygenase; methylphenyltetrahydropyridine N-monooxygenase; mixed-function amine oxidase): NADPH + O2 + H+ + N,N-Dimethylaniline = H2O + NADP + N,N-Dimethylaniline N-oxide
- ModelSEED rxn37884 (1.14.13.8-RXN.n; 1-methyl-4-phenyl-1,2,3,6-tetrahydropyridine:oxygen N-oxidoreductase; DMA oxidase; FAD-containing monooxygenase; FMO; FMO-I; FMO-II; FMO1; FMO2; FMO3; FMO4; FMO5; N,N-dimethylaniline monooxygenase; N,N-dimethylaniline,NADPH:oxygen oxidoreductase (N-oxide-forming); N,N-dimethylaniline,NADPH:oxygen oxidoreductase(N-oxide-forming); Ziegler's enzyme; dimethylaniline N-oxidase; dimethylaniline monooxygenase (N-oxide-forming); dimethylaniline oxidase; flavin mixed function oxidase; flavin monooxygenase; flavin-containing monooxygenase; methylphenyltetrahydropyridine N-monooxygenase; mixed-function amine oxidase): NADPH + O2 + H+ + N,N-Dimethylaniline = H2O + NADP + N,N-Dimethylaniline N-oxide
- ModelSEED rxn37885 (1.14.13.8-RXN.r; 1-methyl-4-phenyl-1,2,3,6-tetrahydropyridine:oxygen N-oxidoreductase; DMA oxidase; FAD-containing monooxygenase; FMO; FMO-I; FMO-II; FMO1; FMO2; FMO3; FMO4; FMO5; N,N-dimethylaniline monooxygenase; N,N-dimethylaniline,NADPH:oxygen oxidoreductase (N-oxide-forming); N,N-dimethylaniline,NADPH:oxygen oxidoreductase(N-oxide-forming); Ziegler's enzyme; dimethylaniline N-oxidase; dimethylaniline monooxygenase (N-oxide-forming); dimethylaniline oxidase; flavin mixed function oxidase; flavin monooxygenase; flavin-containing monooxygenase; methylphenyltetrahydropyridine N-monooxygenase; mixed-function amine oxidase): NADPH + O2 + H+ + N,N-Dimethylaniline = H2O + NADP + N,N-Dimethylaniline N-oxide
- ModelSEED rxn37886 (1.14.13.8-RXN.w; 1-methyl-4-phenyl-1,2,3,6-tetrahydropyridine:oxygen N-oxidoreductase; DMA oxidase; FAD-containing monooxygenase; FMO; FMO-I; FMO-II; FMO1; FMO2; FMO3; FMO4; FMO5; N,N-dimethylaniline monooxygenase; N,N-dimethylaniline,NADPH:oxygen oxidoreductase (N-oxide-forming); N,N-dimethylaniline,NADPH:oxygen oxidoreductase(N-oxide-forming); Ziegler's enzyme; dimethylaniline N-oxidase; dimethylaniline monooxygenase (N-oxide-forming); dimethylaniline oxidase; flavin mixed function oxidase; flavin monooxygenase; flavin-containing monooxygenase; methylphenyltetrahydropyridine N-monooxygenase; mixed-function amine oxidase): NADPH + O2 + H+ + N,N-Dimethylaniline = H2O + NADP + N,N-Dimethylaniline N-oxide
